# HSFA1D regulon

Organism: Arabidopsis thaliana
Source: ATRM (Arabidopsis Transcriptional Regulatory Map)

Activated targets (1):
- HSFA2 (AT2G26150), heat shock transcription factor A2: PMID 21471117

Regulator gene: AT1G32330, heat shock transcription factor A1D
